Contributions of PCAF‐induced acetylation to the development of hepatocellular carcinoma and liver cancer tumour growth
PCAF fine‐tunes hepatic metabolic syndrome, inflammatory disease, and cancer. Tongxin Wang, et al. J Cell Mol Med. 2018 Dec;22(12):5787-5800. PMC6237576, F4

Potential contributions of PCAF‐induced acetylation to the development of hepatocellular carcinoma and liver cancer tumour growth. A, Gli1 is a direct negative target of PCAF‐induced EMT promoting tumour metastasis and invasions; (B) PCAF can directly acetylate cytoplasmic Gli1 proteinat, preventing its nuclear translocation and promoter occupancy, and consequently suppressing Hedgehog signalling in HCC; (C) PCAF acetylate PTEN at lysine 125 and 128 to inhibit PTEN regulation of PI3K/AKT signalling, therefore, inhibiting the PTEN‐regulated cell cycle arrest expression depends on the presence of growth factors, which results in the progression of HCC; (D) The three enzymes in the glycolysis pathway are acetylated by PCAF, accelerating aerobic glycolysis and increasing the Warburg effect in HCC; (E) P53 is acetylated by PCAF, and this modification increases the transcription of P53, a tumour suppressor, therefore inhibiting liver tumour growth. Gli1, glioma‐associated oncogene homologue‐1; Bcl‐2, B‐cell lymphoma‐2; BAX, Bcl‐2‐Associated X Protein; GAPDH, Glyceraldehyde‐3‐phosphate dehydrogenase; PKM2, pyruvate kinase M2; PGK1, Phosphoglycerate kinase 1; Ub, ubiquitination

Automatic matches of the figure's words to Homo sapiens gene names (unchecked): GAPDH, GLI1, PTEN, NDUFA13, BAX, MTOR, PKM
